MNXR153291: reaction in the MetaNetX namespace

Reaction: a reduced flavin + 2 cob(II)yrinate a,c-diamide-[corrinoid adenosyltranferase] = an oxidized flavin + 2 cob(I)yrinate a,c-diamide-[corrinoid adenosyltranferase]
Not balanced or not checked.
Compounds:
- a reduced flavin (MNXM728238; chebi:62787), C12H11N4O2*, charge 0, SMILES [*]N1C2=CC(C)=C(C)C=C2NC2=C1NC(=O)NC2=O
- cob(II)yrinate a,c-diamide-[corrinoid adenosyltranferase] (MNXM743832; metacycM:CPD-20908), C45H56CoN6O12*, charge -4, SMILES [*].CC1=C2N3[C@H]([C@H](CC(=O)[O-])[C@@]2(C)CCC(=O)[O-])[C@]2(C)[N+]4=C(C(C)=C5[N+]6=C(C=C7[N+](=C1[C@@H](CCC(=O)[O-])C7(C)C)[Co-2]364)[C@@H](CCC(=O)[O-])[C@]5(C)CC(N)=O)[C@@H](CCC(=O)[O-])[C@]2(C)CC(N)=O
- an oxidized flavin (MNXM729100; chebi:60531), C12H8N4O2*, charge -1, SMILES [*]N1C2=CC(C)=C(C)C=C2N=C2C(=O)[N-]C(=O)N=C21
- cob(I)yrinate a,c-diamide-[corrinoid adenosyltranferase] (MNXM743833; metacycM:CPD-20909), C45H56CoN6O12*, charge -5, SMILES [*].CC1=C2N3[C@H]([C@H](CC(=O)[O-])[C@@]2(C)CCC(=O)[O-])[C@]2(C)[N+]4=C(C(C)=C5[N+]6=C(C=C7[N+](=C1[C@@H](CCC(=O)[O-])C7(C)C)[Co-3]364)[C@@H](CCC(=O)[O-])[C@]5(C)CC(N)=O)[C@@H](CCC(=O)[O-])[C@]2(C)CC(N)=O

The same reaction in each source database:
- MetaCyc R343-RXN: a [reduced flavoprotein] + 2 cob(II)yrinate a,c-diamide-[corrinoid adenosyltranferase] => an [oxidized flavoprotein] + 2 cob(I)yrinate a,c-diamide-[corrinoid adenosyltranferase] + 2 H+
